PLA2G4B (Homo sapiens): relations recorded in KEGG
These relations were computed from reaction records, so a cited paper may support only one of the underlying steps.

PLA2G4B catalyses a step that follows the step catalysed by ACAA1; ACOT12; ACOT4; AWAT2; CPT1A; CPT1B; CPT1C; CPT2; DLAT; ELOVL6; GCAT; GNPNAT1; LRAT; PIGG; SOAT1.
PLA2G4B catalyses a step that precedes the step catalysed by AACS; AASDHPPT; ACAA1; ACER3; ALDH3A1; ALDH3A2; AWAT2; CPT1A; CPT1B; CPT1C; CPT2; DLAT; ELOVL6; GCAT; LRAT; SOAT1.